Relations of Homo sapiens ZNF100 in Comparative Toxicogenomics Database, through Pathway Commons
Pathway Commons computed the links between genes from records about chemicals. Many just mean that two genes share a chemical or a treatment in the cited papers.

ZNF100 is affected by 2,3,7,8-tetrachlorodibenzodioxine [PMID 22574217]; CGP 52608 [PMID 28238834]; benzo[a]pyrene [PMID 32234424]; doxorubicin [PMID 29803840]; lead(0) [PMID 28903495]; leflunomide [PMID 28988120]; methyl methanesulfonate [PMID 23649840]; paracetamol [PMID 22230336]; pinosylvin [PMID 23333577]; sunitinib [PMID 31533062].
ZNF100 is in a complex with RORA.